Relations of Homo sapiens RPS12P4 in Comparative Toxicogenomics Database, through Pathway Commons

RPS12P4 is affected by Zinc deficiency [PMID 22171008]; chloropicrin [PMID 26352163].